GSK5182
Mus musculus, Comparative Toxicogenomics Database, MeSH C583041

Interactions in context:
- GSK5182 inhibits the reaction [Carbon Tetrachloride results in increased expression of ACTA2 mRNA] (PMID 34191077)
- GSK5182 inhibits the reaction [Carbon Tetrachloride results in increased expression of ACTA2 protein] (PMID 34191077)
- GSK5182 inhibits the reaction [Carbon Tetrachloride results in increased expression of COL1A1 mRNA] (PMID 34191077)
- GSK5182 inhibits the reaction [arachidonyl-2-chloroethylamide results in increased expression of DAGLA mRNA] (PMID 31912162)
- GSK5182 inhibits the reaction [Ethanol results in increased expression of DAGLA mRNA] (PMID 31912162)
- GSK5182 inhibits the reaction [Ethanol results in increased expression of DAGLA protein] (PMID 31912162)
- GSK5182 inhibits the reaction [arachidonyl-2-chloroethylamide results in increased expression of DAGLB mRNA] (PMID 31912162)
- GSK5182 inhibits the reaction [Ethanol results in increased expression of DAGLB mRNA] (PMID 31912162)
- GSK5182 inhibits the reaction [Ethanol results in increased expression of DAGLB protein] (PMID 31912162)
- GSK5182 inhibits the reaction [Carbon Tetrachloride results in increased expression of ESRRG mRNA] (PMID 34191077)
- GSK5182 inhibits the reaction [Ethanol results in increased expression of ESRRG mRNA] (PMID 31912162)
- GSK5182 inhibits the reaction [Ethanol results in increased expression of ESRRG protein] (PMID 31912162)
- GSK5182 inhibits the reaction [arachidonyl-2-chloroethylamide results in increased expression of FGA mRNA] (PMID 30019168)
- GSK5182 inhibits the reaction [Dietary Fats results in increased expression of FGA mRNA] (PMID 30019168)
- GSK5182 inhibits the reaction [arachidonyl-2-chloroethylamide results in increased expression of FGB mRNA] (PMID 30019168)
- GSK5182 inhibits the reaction [Dietary Fats results in increased expression of FGB mRNA] (PMID 30019168)
- GSK5182 inhibits the reaction [arachidonyl-2-chloroethylamide results in increased expression of FGF21 mRNA] (PMID 27455076)
- GSK5182 inhibits the reaction [arachidonyl-2-chloroethylamide results in increased secretion of FGF21 protein] (PMID 27455076)
- GSK5182 inhibits the reaction [Ethanol results in increased expression of FGF21 mRNA] (PMID 27455076)
- GSK5182 inhibits the reaction [arachidonyl-2-chloroethylamide results in increased expression of FGG mRNA] (PMID 30019168)
- GSK5182 inhibits the reaction [Dietary Fats results in increased expression of FGG mRNA] (PMID 30019168)
- GSK5182 inhibits the reaction [Carbon Tetrachloride results in increased expression of PDGFRB mRNA] (PMID 34191077)
- GSK5182 inhibits the reaction [Carbon Tetrachloride results in increased expression of TGFB2 mRNA] (PMID 34191077)
- GSK5182 inhibits the reaction [Carbon Tetrachloride results in increased secretion of TGFB2 protein] (PMID 34191077)
- GSK5182 inhibits the reaction [Carbon Tetrachloride results in increased expression of TIMP1 mRNA] (PMID 34191077)

Effects on cell and tissue processes:
- GSK5182 inhibits the reaction [arachidonyl-2-chloroethylamide results in increased fibrinogen complex], in Liver, Cell Line (PMID 30019168)
- GSK5182 inhibits the reaction [Dietary Fats results in increased fibrinogen complex], in Liver (PMID 30019168)
- GSK5182 inhibits the reaction [[arachidonyl-2-chloroethylamide results in increased xenobiotic metabolic process] which results in increased abundance of glyceryl 2-arachidonate], in Liver (PMID 31912162)
